# PTF1 complex (Ptf1a, Tcf12, Rbpj)

Organism: Mus musculus
Source: CORUM
Cell line: pancreas
Purification: anti bait coimmunoprecipitation
Reference: PMID 18198335

Transcriptional activity of PTF1 complex is independent of Notch signaling. The PTF1 transcription factor complex determines neuronal identity by inducing GABAergic-specific genes and suppressing glutamergic-specific genes.

Subunits (3):
- Ptf1a (pancreas specific transcription factor, 1a): Pancreas transcription factor 1 subunit alpha
- Tcf12 (transcription factor 12): Transcription factor 12
- Rbpj (recombination signal binding protein for immunoglobulin kappa J region): Recombining binding protein suppressor of hairless

Functions: regulation of RNA biosynthetic process; regulation of transcription, DNA-templated; DNA binding; neurogenesis; generation of neurons; pancreas development; nucleus; spinal cord development
Disease: Mutations in Ptf1a are associated with pancreatic and cerebellar agenesis.
